Reaction: L-threonyl-[Fas-activated protein] (MNXM1090711) + ATP (MNXM3) = O-phospho-L-threonyl-[Fas-activated protein] (MNXM1090712) + ADP (MNXM40333)
Not balanced or not checked.
Compounds:
- L-threonyl-[Fas-activated protein] (MNXM1090711; rheaG:13715)
- ATP (MNXM3; chebi:30616), C10H12N5O13P3, charge -4, SMILES NC1=NC=NC2=C1N=CN2[C@@H]1O[C@H](COP(=O)([O-])OP(=O)([O-])OP(=O)([O-])[O-])[C@@H](O)[C@H]1O
- O-phospho-L-threonyl-[Fas-activated protein] (MNXM1090712; rheaG:13716)
- ADP (MNXM40333; chebi:456216), C10H12N5O10P2, charge -3, SMILES NC1=NC=NC2=C1N=CN2[C@@H]1O[C@H](COP(=O)([O-])OP(=O)([O-])[O-])[C@@H](O)[C@H]1O

The same reaction in each source database:
- Rhea: L-threonyl-[Fas-activated protein] + ATP = O-phospho-L-threonyl-[Fas-activated protein] + ADP + H(+)

Names: Fas-activated serine/threonine kinase
EC numbers: 2.7.11.8 (Fas-activated serine/threonine kinase)
Source identifiers: Rhea 53920
MetaNetX MNXR170167
